opn4a (ZFIN:ZDB-GENE-070111-2)
Organism: Danio rerio
Type: Gene Ontology causal activity model

Annotated activities:
- opn4a has G protein-coupled photoreceptor activity [PMID 16856781]
- opn4a acts causally upstream of or within G protein-coupled receptor signaling pathway [PMID 24678795]
- opn4a has photoreceptor activity [PMID 21833582]